Kinetic measurements of one enzymatic reaction
Bos taurus: rhodopsin kinase (EC 2.7.11.14), GRK1 (P28327). Source: Phosphorylation of iodopsin, chicken red-sensitive cone visual pigment (PMID 2271641).
  - forward direction; tissue retina; rate law Michaelis-Menten; pH 7.5, 30 °C; Vmax 4.75e-06 ± 2.45e-06 mol s^-1 g^-1, Km(Rhodopsin) 1.2e-05 ± 7e-06 M, concentration(Rhodopsin) 2.4e-06 to 7.2e-05 M, concentration(ATP) 0.0001 M
  - forward direction; tissue retina; rate law Michaelis-Menten; pH 7.5, 30 °C; concentration(ATP) 0.0001 M, Vmax 6e-06 ± 2.217e-06 mol s^-1 g^-1, Km(Rhodopsin) 1.3e-05 ± 6e-06 M, concentration(Rhodopsin) 2.6e-06 to 7.8e-05 M
Danio rerio: rhodopsin kinase (EC 2.7.11.14).
  - forward direction; rate law Michaelis-Menten; recombinant; pH 7.5, 25 °C; concentration(ATP) 0.0001 M, concentration(Rhodopsin) 1.25e-06 to 1e-05 M, kcat 0.025 ± 0.008333 s^-1, Vmax 4e-07 ± 1.333e-08 mol s^-1 g^-1, concentration(unknown compound) 0.001 to 0.003 mg/ml, Km(Rhodopsin) 2.3e-06 ± 3e-07 M
  - forward direction; rate law Michaelis-Menten; recombinant; pH 7.5, 25 °C; concentration(ATP) 0.0001 M, concentration(unknown compound) 0.001 to 0.003 mg/ml, concentration(Rhodopsin) 1.25e-06 to 1e-05 M, Km(Rhodopsin) 4e-07 ± 1e-07 M, kcat 0.02833 ± 0.003333 s^-1, Vmax 4.383e-07 ± 6.333e-08 mol s^-1 g^-1
  - forward direction; rate law Michaelis-Menten; recombinant; pH 7.5, 25 °C; concentration(unknown compound) 6e-05 to 0.0002 mg/ml, concentration(Rhodopsin) 1.25e-06 to 1e-05 M, kcat 0.86 ± 0.07833 s^-1, Vmax 1.385e-05 ± 1.265e-06 mol s^-1 g^-1, Km(Rhodopsin) 8e-07 ± 2e-07 M, concentration(ATP) 0.0001 M
  - forward direction; rate law Michaelis-Menten; recombinant; pH 7.5, 25 °C; concentration(Rhodopsin) 1.25e-06 to 1e-05 M, concentration(unknown compound) 6e-05 to 0.0002 mg/ml, Km(Rhodopsin) 4.4e-06 ± 1.2e-06 M, Vmax 1.289e-05 ± 1.85e-06 mol s^-1 g^-1, concentration(ATP) 0.0001 M, kcat 0.8017 ± 0.115 s^-1
Homo sapiens: rhodopsin kinase (EC 2.7.11.14).
  - forward direction; recombinant; pH 7, 30 °C; Km(ATP) 2.14e-05 ± 5.6e-06 M, concentration(ATP) 1e-05 to 0.0004 M, concentration(unknown compound) 5e-08 M, kcat 1 ± 0.2 s^-1, concentration(Rhodopsin) 1e-05 M, Vmax 1.526e-05 ± 1.075e-06 mol s^-1 g^-1
  - forward direction; recombinant; pH 7, 30 °C; concentration(ATP) 0.0003 M, Km(Rhodopsin) 1.9e-06 ± 4e-07 M, kcat 1 ± 0.2 s^-1, Vmax 1.526e-05 ± 1.075e-06 mol s^-1 g^-1, concentration(Rhodopsin) 2e-07 to 1.25e-05 M, concentration(unknown compound) 5e-08 M, kcat/Km(Rhodopsin) 5.5e+05 ± 4e+04 M^-1 s^-1
  - forward direction; recombinant; pH 7, 30 °C; concentration(unknown compound) 5e-08 M, concentration(ATP) 1e-05 to 0.0004 M, Vmax 1.887e-05 ± 1.403e-06 mol s^-1 g^-1, Km(ATP) 1.06e-05 ± 4e-06 M, concentration(Rhodopsin) 1e-05 M, kcat 1.2 ± 0.2 s^-1
  - forward direction; recombinant; pH 7, 30 °C; concentration(ATP) 0.0003 M, kcat/Km(Rhodopsin) 3.6e+05 ± 3e+04 M^-1 s^-1, Vmax 1.887e-05 ± 1.403e-06 mol s^-1 g^-1, kcat 1.2 ± 0.2 s^-1, Km(Rhodopsin) 3.5e-06 ± 7e-07 M, concentration(unknown compound) 5e-08 M, concentration(Rhodopsin) 2e-07 to 1.25e-05 M

Reaction: ATP + Rhodopsin <-> ADP + Phosphorhodopsin (SABIO-RK)
KEGG Reaction: R02903
MetaNetX Reaction: MNXR147903
MetaCyc Reaction: 2.7.11.14-RXN